# MAP3K21 (mitogen-activated protein kinase kinase kinase 21)

Organism: Homo sapiens
Source: iPTMnet

Substrates (phosphorylation sites) (1):
- MAP2K1 (mitogen-activated protein kinase kinase 1): S218 (neXtProt); S222 (neXtProt); S218 (SIGNOR); S222 (SIGNOR); PMID 23319808
